Cobalt
Mus musculus, Comparative Toxicogenomics Database, MeSH D003035

Cobalt results in increased expression of mRNA:
- Afp, Apob, Areg, Arg2, Atp13a4, Bcl2l15, Cd177, Celf4, Chdh, Cldn2, Dlk1, Ereg, Gcnt3, Gkn2, GZMH, Inava, Itih2, Kng1, Meg3, Mmp12, Nipal1, Orm1, Pthlh, Rian, Ros1, S100a14, Serpinb5, Sertad4, St8sia6, Stk39, Tc2n, Tmem213, Tnfsf9 (PMID 34468815)
- Anxa5, Atm, Ccnc, Ccnd1, Ccng1, Chek2, Csf2, Cxcl10, Cyp1a1, Cyp2c29, Cyp3a11, Cyp4a10, Cyp4a14, Cyp7a1, Ddit3, Ercc1, Ercc4, Fasl, Gpx1, Gpx2, Gsr, Gstm3, Hmox1, Igfbp6, Il18 (PMID 22147119)
- Alkbh5, Fto, Mettl4 (PMID 32827984)
- Nos2 (PMID 23788631)
- Nr1i3 (PMID 25949234)
- Vegfa (PMID 10788502)

Cobalt results in decreased expression of mRNA:
- Actc1, Bmp6, Calcrl, Cyp4b1, Gpm6a, Hpgd, Inmt, Mfap4, Myh6, Myl4, Myl7, Myzap, Npr3, Ogn, Pcolce2, Pon1, Ppbp, Prickle1, Slc6a2, Tbx3, Tcf21, Thbd, Tmcc2, Tmem100, Tnnc1, Tnnt2 (PMID 34468815)
- Mettl3 (PMID 32827984)

Cobalt results in decreased expression of protein:
- Mettl3, Mettl4, Wtap (PMID 32827984)

Cobalt results in increased expression of protein:
- Fto (PMID 32827984)
- Slc40a1 (PMID 20016736)

Cobalt binds to protein:
- Keap1 (PMID 15865434)
- Mt4 (PMID 16556599)

Cobalt results in increased mutagenesis of gene:
- Kras (PMID 34468815)

Cobalt results in increased cleavage of protein:
- Parp1 (PMID 12423593)

Cobalt results in increased secretion of protein:
- Tnf (PMID 12423593)

Cobalt affects the expression of mRNA:
- Wtap (PMID 32827984)

Interactions in context:
- [Zinc co-treated with Nickel co-treated with Cobalt] affects the reaction [Dietary Fats affects the expression of ADGRE1 mRNA] (PMID 23503329)
- CAT protein inhibits the reaction [[tungsten carbide analog co-treated with Cobalt analog] results in decreased expression of PDCD4 protein] (PMID 23758151)
- CAT protein inhibits the reaction [[[tungsten carbide co-treated with Cobalt] results in increased localization of NFE2L2 protein] which results in increased expression of NQO1 mRNA] (PMID 20528745)
- TNF protein inhibits the reaction [[Zinc co-treated with Nickel co-treated with Cobalt co-treated with 1-Methyl-3-isobutylxanthine co-treated with Dexamethasone co-treated with INS1 protein] results in increased expression of CCL17 mRNA] (PMID 23503329)
- [Zinc co-treated with Nickel co-treated with Cobalt co-treated with 1-Methyl-3-isobutylxanthine co-treated with Dexamethasone co-treated with INS1 protein] results in increased expression of CCL17 mRNA (PMID 23503329)
- TNF protein inhibits the reaction [[Zinc co-treated with Nickel co-treated with Cobalt co-treated with 1-Methyl-3-isobutylxanthine co-treated with Dexamethasone co-treated with INS1 protein] results in increased expression of CCL19 mRNA] (PMID 23503329)
- [Zinc co-treated with Nickel co-treated with Cobalt co-treated with 1-Methyl-3-isobutylxanthine co-treated with Dexamethasone co-treated with INS1 protein] results in increased expression of CCL19 mRNA (PMID 23503329)
- TNF protein promotes the reaction [[Zinc co-treated with Nickel co-treated with Cobalt co-treated with 1-Methyl-3-isobutylxanthine co-treated with Dexamethasone co-treated with INS1 protein] results in decreased expression of CCL2 mRNA] (PMID 23503329)
- [Zinc co-treated with Nickel co-treated with Cobalt] affects the reaction [Dietary Fats affects the expression of CCL2 mRNA] (PMID 23503329)
- [Zinc co-treated with Nickel co-treated with Cobalt co-treated with 1-Methyl-3-isobutylxanthine co-treated with Dexamethasone co-treated with INS1 protein] results in decreased expression of CCL2 mRNA (PMID 23503329)
- TNF protein promotes the reaction [[Zinc co-treated with Nickel co-treated with Cobalt co-treated with 1-Methyl-3-isobutylxanthine co-treated with Dexamethasone co-treated with INS1 protein] results in decreased expression of CCL20 mRNA] (PMID 23503329)
- [Zinc co-treated with Nickel co-treated with Cobalt co-treated with 1-Methyl-3-isobutylxanthine co-treated with Dexamethasone co-treated with INS1 protein] results in decreased expression of CCL20 mRNA (PMID 23503329)
- [Zinc co-treated with Nickel co-treated with Cobalt co-treated with 1-Methyl-3-isobutylxanthine co-treated with Dexamethasone co-treated with INS1 protein] results in increased expression of CCL24 mRNA (PMID 23503329)
- [Zinc co-treated with Nickel co-treated with Cobalt co-treated with 1-Methyl-3-isobutylxanthine co-treated with Dexamethasone co-treated with INS1 protein] results in increased expression of CCL25 mRNA (PMID 23503329)
- [Zinc co-treated with Nickel co-treated with Cobalt co-treated with 1-Methyl-3-isobutylxanthine co-treated with Dexamethasone co-treated with INS1 protein] results in increased expression of CCL27 mRNA (PMID 23503329)
- [Zinc co-treated with Nickel co-treated with Cobalt co-treated with 1-Methyl-3-isobutylxanthine co-treated with Dexamethasone co-treated with INS1 protein] results in decreased expression of CCL5 mRNA (PMID 23503329)
- TNF protein promotes the reaction [[Zinc co-treated with Nickel co-treated with Cobalt co-treated with 1-Methyl-3-isobutylxanthine co-treated with Dexamethasone co-treated with INS1 protein] results in decreased expression of CCL7 mRNA] (PMID 23503329)
- [Zinc co-treated with Nickel co-treated with Cobalt co-treated with 1-Methyl-3-isobutylxanthine co-treated with Dexamethasone co-treated with INS1 protein] results in decreased expression of CCL7 mRNA (PMID 23503329)
- TNF protein promotes the reaction [[Zinc co-treated with Nickel co-treated with Cobalt co-treated with 1-Methyl-3-isobutylxanthine co-treated with Dexamethasone co-treated with INS1 protein] results in decreased expression of CCL8 mRNA] (PMID 23503329)
- [Zinc co-treated with Nickel co-treated with Cobalt co-treated with 1-Methyl-3-isobutylxanthine co-treated with Dexamethasone co-treated with INS1 protein] results in decreased expression of CCL8 mRNA (PMID 23503329)
- TNF protein promotes the reaction [[Zinc co-treated with Nickel co-treated with Cobalt co-treated with 1-Methyl-3-isobutylxanthine co-treated with Dexamethasone co-treated with INS1 protein] results in decreased expression of CCL9 mRNA] (PMID 23503329)
- [Zinc co-treated with Nickel co-treated with Cobalt co-treated with 1-Methyl-3-isobutylxanthine co-treated with Dexamethasone co-treated with INS1 protein] results in decreased expression of CCL9 mRNA (PMID 23503329)
- [Organometallic Compounds co-treated with Cobalt] results in increased expression of CHEK2 mRNA (PMID 22147119)
- [Zinc co-treated with Nickel co-treated with Cobalt co-treated with 1-Methyl-3-isobutylxanthine co-treated with Dexamethasone co-treated with INS1 protein] results in increased expression of CKLF mRNA (PMID 23503329)
- CLN6 gene mutant form results in increased abundance of Cobalt (PMID 23789114)
- [Organometallic Compounds co-treated with Cobalt] results in increased expression of CSF2 mRNA (PMID 22147119)
- TNF protein promotes the reaction [[Zinc co-treated with Nickel co-treated with Cobalt co-treated with 1-Methyl-3-isobutylxanthine co-treated with Dexamethasone co-treated with INS1 protein] results in decreased expression of CX3CL1 mRNA] (PMID 23503329)
- [Zinc co-treated with Nickel co-treated with Cobalt co-treated with 1-Methyl-3-isobutylxanthine co-treated with Dexamethasone co-treated with INS1 protein] results in decreased expression of CX3CL1 mRNA (PMID 23503329)
- TNF protein inhibits the reaction [[Zinc co-treated with Nickel co-treated with Cobalt co-treated with 1-Methyl-3-isobutylxanthine co-treated with Dexamethasone co-treated with INS1 protein] results in increased expression of CXCL1 mRNA] (PMID 23503329)
- [Zinc co-treated with Nickel co-treated with Cobalt co-treated with 1-Methyl-3-isobutylxanthine co-treated with Dexamethasone co-treated with INS1 protein] results in increased expression of CXCL1 mRNA (PMID 23503329)
- [Organometallic Compounds co-treated with Cobalt] results in increased expression of CXCL10 mRNA (PMID 22147119)
- TNF protein inhibits the reaction [[Zinc co-treated with Nickel co-treated with Cobalt co-treated with 1-Methyl-3-isobutylxanthine co-treated with Dexamethasone co-treated with INS1 protein] results in increased expression of CXCL10 mRNA] (PMID 23503329)
- [Zinc co-treated with Nickel co-treated with Cobalt] affects the reaction [Dietary Fats affects the expression of CXCL10 mRNA] (PMID 23503329)
- [Zinc co-treated with Nickel co-treated with Cobalt co-treated with 1-Methyl-3-isobutylxanthine co-treated with Dexamethasone co-treated with INS1 protein] results in increased expression of CXCL10 mRNA (PMID 23503329)
- [Zinc co-treated with Nickel co-treated with Cobalt co-treated with 1-Methyl-3-isobutylxanthine co-treated with Dexamethasone co-treated with INS1 protein] results in decreased expression of CXCL11 mRNA (PMID 23503329)
- TNF protein inhibits the reaction [[Zinc co-treated with Nickel co-treated with Cobalt co-treated with 1-Methyl-3-isobutylxanthine co-treated with Dexamethasone co-treated with INS1 protein] results in increased expression of CXCL12 mRNA] (PMID 23503329)
- [Zinc co-treated with Nickel co-treated with Cobalt co-treated with 1-Methyl-3-isobutylxanthine co-treated with Dexamethasone co-treated with INS1 protein] results in increased expression of CXCL12 mRNA (PMID 23503329)
- TNF protein promotes the reaction [[Zinc co-treated with Nickel co-treated with Cobalt co-treated with 1-Methyl-3-isobutylxanthine co-treated with Dexamethasone co-treated with INS1 protein] results in decreased expression of CXCL16 mRNA] (PMID 23503329)
- [Zinc co-treated with Nickel co-treated with Cobalt co-treated with 1-Methyl-3-isobutylxanthine co-treated with Dexamethasone co-treated with INS1 protein] results in decreased expression of CXCL16 mRNA (PMID 23503329)
- TNF protein promotes the reaction [[Zinc co-treated with Nickel co-treated with Cobalt co-treated with 1-Methyl-3-isobutylxanthine co-treated with Dexamethasone co-treated with INS1 protein] results in decreased expression of CXCL2 mRNA] (PMID 23503329)
- [Zinc co-treated with Nickel co-treated with Cobalt co-treated with 1-Methyl-3-isobutylxanthine co-treated with Dexamethasone co-treated with INS1 protein] results in decreased expression of CXCL2 mRNA (PMID 23503329)
- TNF protein promotes the reaction [[Zinc co-treated with Nickel co-treated with Cobalt co-treated with 1-Methyl-3-isobutylxanthine co-treated with Dexamethasone co-treated with INS1 protein] results in decreased expression of CXCL5 mRNA] (PMID 23503329)
- [Zinc co-treated with Nickel co-treated with Cobalt co-treated with 1-Methyl-3-isobutylxanthine co-treated with Dexamethasone co-treated with INS1 protein] results in decreased expression of CXCL5 mRNA (PMID 23503329)
- TNF protein promotes the reaction [[Zinc co-treated with Nickel co-treated with Cobalt co-treated with 1-Methyl-3-isobutylxanthine co-treated with Dexamethasone co-treated with INS1 protein] results in decreased expression of CXCL9 mRNA] (PMID 23503329)
- [Zinc co-treated with Nickel co-treated with Cobalt co-treated with 1-Methyl-3-isobutylxanthine co-treated with Dexamethasone co-treated with INS1 protein] results in decreased expression of CXCL9 mRNA (PMID 23503329)
- [Cobalt co-treated with Organometallic Compounds] results in increased expression of CYP1A1 mRNA (PMID 22147119)
- [Cobalt co-treated with Organometallic Compounds] results in increased expression of CYP3A11 mRNA (PMID 22147119)
- EPAS1 protein affects the reaction [Cobalt results in increased abundance of Nitric Oxide] (PMID 23788631)
- [Cobalt co-treated with Organometallic Compounds] results in increased expression of ERCC1 mRNA (PMID 22147119)
- [Cobalt co-treated with Organometallic Compounds] results in increased expression of GPX1 mRNA (PMID 22147119)
- [Cobalt co-treated with Organometallic Compounds] results in increased expression of GPX2 mRNA (PMID 22147119)
- [Cobalt co-treated with Organometallic Compounds] results in increased expression of HSF1 mRNA (PMID 22147119)
- TNF protein promotes the reaction [[Zinc co-treated with Nickel co-treated with Cobalt co-treated with 1-Methyl-3-isobutylxanthine co-treated with Dexamethasone co-treated with INS1 protein] results in decreased expression of ICAM1 mRNA] (PMID 23503329)
- [Zinc co-treated with Nickel co-treated with Cobalt co-treated with 1-Methyl-3-isobutylxanthine co-treated with Dexamethasone co-treated with INS1 protein] results in decreased expression of ICAM1 mRNA (PMID 23503329)
- Cobalt inhibits the reaction [IGF1 protein results in increased import of Calcium] (PMID 1550224, 2460452, 2539779)
- Cobalt inhibits the reaction [IGF2 protein results in increased import of Calcium] (PMID 2442157, 2539779)
- [Cobalt co-treated with Organometallic Compounds] results in increased expression of IGFBP6 mRNA (PMID 22147119)
- [Cobalt co-treated with Organometallic Compounds] results in increased expression of IL18 mRNA (PMID 22147119)
- [Cobalt co-treated with Organometallic Compounds] results in increased expression of IL1B mRNA (PMID 22147119)
- IL1B protein promotes the reaction [Cobalt results in increased abundance of Nitric Oxide] (PMID 23788631)
- [Particulate Matter results in increased abundance of Cobalt] which results in increased secretion of IL1B protein (PMID 32007923)
- [Zinc co-treated with Nickel co-treated with Cobalt] affects the reaction [Dietary Fats affects the expression of IL6 mRNA] (PMID 23503329)
- TNF protein inhibits the reaction [[Zinc co-treated with Nickel co-treated with Cobalt co-treated with 1-Methyl-3-isobutylxanthine co-treated with Dexamethasone co-treated with INS1 protein] results in increased expression of MMP3 mRNA] (PMID 23503329)
- TNF protein inhibits the reaction [[Zinc co-treated with Nickel co-treated with Cobalt co-treated with 1-Methyl-3-isobutylxanthine co-treated with Dexamethasone co-treated with INS1 protein] results in increased expression of PF4 mRNA] (PMID 23503329)
- TNF protein promotes the reaction [[Zinc co-treated with Nickel co-treated with Cobalt co-treated with 1-Methyl-3-isobutylxanthine co-treated with Dexamethasone co-treated with INS1 protein] results in decreased expression of MMP13 mRNA] (PMID 23503329)
- TNF protein promotes the reaction [[Zinc co-treated with Nickel co-treated with Cobalt co-treated with 1-Methyl-3-isobutylxanthine co-treated with Dexamethasone co-treated with INS1 protein] results in decreased expression of MMP1A mRNA] (PMID 23503329)
- TNF protein promotes the reaction [[Zinc co-treated with Nickel co-treated with Cobalt co-treated with 1-Methyl-3-isobutylxanthine co-treated with Dexamethasone co-treated with INS1 protein] results in decreased expression of MMP9 mRNA] (PMID 23503329)
- TNF protein promotes the reaction [[Zinc co-treated with Nickel co-treated with Cobalt co-treated with 1-Methyl-3-isobutylxanthine co-treated with Dexamethasone co-treated with INS1 protein] results in decreased expression of VCAM1 mRNA] (PMID 23503329)
- [Zinc co-treated with Nickel co-treated with Cobalt co-treated with 1-Methyl-3-isobutylxanthine co-treated with Dexamethasone co-treated with INS1 protein] results in decreased expression of MMP13 mRNA (PMID 23503329)
- [Zinc co-treated with Nickel co-treated with Cobalt co-treated with 1-Methyl-3-isobutylxanthine co-treated with Dexamethasone co-treated with INS1 protein] results in decreased expression of MMP1A mRNA (PMID 23503329)
- [Zinc co-treated with Nickel co-treated with Cobalt co-treated with 1-Methyl-3-isobutylxanthine co-treated with Dexamethasone co-treated with INS1 protein] results in decreased expression of MMP9 mRNA (PMID 23503329)
- [Zinc co-treated with Nickel co-treated with Cobalt co-treated with 1-Methyl-3-isobutylxanthine co-treated with Dexamethasone co-treated with INS1 protein] results in decreased expression of VCAM1 mRNA (PMID 23503329)
- [Zinc co-treated with Nickel co-treated with Cobalt co-treated with 1-Methyl-3-isobutylxanthine co-treated with Dexamethasone co-treated with INS1 protein] results in increased expression of MMP3 mRNA (PMID 23503329)
- [Zinc co-treated with Nickel co-treated with Cobalt co-treated with 1-Methyl-3-isobutylxanthine co-treated with Dexamethasone co-treated with INS1 protein] results in increased expression of PF4 mRNA (PMID 23503329)
- Acetylcysteine inhibits the reaction [[tungsten carbide co-treated with Cobalt] results in increased localization of and results in increased activity of JUN protein] (PMID 19747498)
- [tungsten carbide co-treated with Cobalt] results in increased localization of and results in increased activity of JUN protein (PMID 19747498)
- Zinc inhibits the reaction [Cobalt binds to KEAP1 protein] (PMID 15865434)
- Acetylcysteine inhibits the reaction [[tungsten carbide co-treated with Cobalt] results in increased phosphorylation of and results in increased activity of MAPK1 protein] (PMID 19747498)
- [tungsten carbide co-treated with Cobalt] results in increased phosphorylation of and results in increased activity of MAPK1 protein (PMID 19747498)
- Acetylcysteine inhibits the reaction [[tungsten carbide co-treated with Cobalt] results in increased phosphorylation of and results in increased activity of MAPK3 protein] (PMID 19747498)
- [tungsten carbide co-treated with Cobalt] results in increased phosphorylation of and results in increased activity of MAPK3 protein (PMID 19747498)
- [tungsten carbide analog co-treated with Cobalt analog] results in increased expression of MIR21 mRNA (PMID 23758151)
- [tungsten carbide co-treated with Cobalt] results in increased localization of NFE2L2 protein (PMID 20528745)
- [[tungsten carbide co-treated with Cobalt] results in increased localization of NFE2L2 protein] which results in increased expression of NQO1 mRNA (PMID 20528745)
- Acetylcysteine inhibits the reaction [[tungsten carbide analog co-treated with Cobalt analog] results in decreased expression of PDCD4 protein] (PMID 23758151)
- [tungsten carbide analog co-treated with Cobalt analog] results in decreased expression of PDCD4 protein (PMID 23758151)
- U 0126 inhibits the reaction [[tungsten carbide analog co-treated with Cobalt analog] results in decreased expression of PDCD4 protein] (PMID 23758151)
- [tungsten carbide co-treated with Cobalt] results in increased localization of and results in increased activity of RELA protein (PMID 19747498)
- [Zinc co-treated with Nickel co-treated with Cobalt] affects the reaction [Dietary Fats affects the expression of RELA mRNA] (PMID 23503329)
- SLC39A14 protein results in increased import of Cobalt (PMID 22898811)
- Cobalt inhibits the reaction [SLC39A8 protein results in increased uptake of Zinc] (PMID 27956349)
- [cobaltous chloride results in increased abundance of Cobalt] which results in increased expression of SLC40A1 protein (PMID 32750324)
- [cobaltous chloride results in increased abundance of Cobalt] which results in increased expression of TFRC protein (PMID 32750324)
- TNF protein promotes the reaction [Kainic Acid results in increased uptake of Cobalt] (PMID 15869941)
- [cobaltous chloride results in increased abundance of Cobalt] inhibits the reaction [Hydrocortisone results in increased expression of TSC22D3 mRNA] (PMID 29957541)
- [Cobalt co-treated with Norepinephrine] results in increased expression of VEGFA mRNA (PMID 10788502)

Effects on cell and tissue processes:
- Cobalt results in decreased behavioral response to chemical pain, in Eye (PMID 23264033)
- [Cobalt results in decreased behavioral response to chemical pain] which results in decreased susceptibility to Capsaicin, in Eye (PMID 23264033)
- [CLN3 protein affects cobalt ion homeostasis] which results in increased abundance of Cobalt, in Cerebral Cortex (PMID 24804307)
- [CLN5 protein affects cobalt ion homeostasis] which results in increased abundance of Cobalt, in Cerebral Cortex (PMID 24804307)
- [CLN5 protein affects cobalt ion homeostasis] which results in increased abundance of Cobalt, in Cerebellum (PMID 24804307)
- [CLN5 protein affects cobalt ion homeostasis] which results in increased abundance of Cobalt, in Hippocampus (PMID 24804307)
- [CLN5 protein affects cobalt ion homeostasis] which results in increased abundance of Cobalt, in Olfactory Bulb (PMID 24804307)
- [CLN5 protein affects cobalt ion homeostasis] which results in increased abundance of Cobalt, in Spinal Cord (PMID 24804307)
- [PPT1 protein affects cobalt ion homeostasis] which results in decreased abundance of Cobalt, in Hippocampus (PMID 24804307)
- [PPT1 protein affects cobalt ion homeostasis] which results in increased abundance of Cobalt, in Cerebral Cortex (PMID 24804307)
- [PPT1 protein affects cobalt ion homeostasis] which results in increased abundance of Cobalt, in Cerebellum (PMID 24804307)
- [PPT1 protein affects cobalt ion homeostasis] which results in increased abundance of Cobalt, in Olfactory Bulb (PMID 24804307)
- [PPT1 protein affects cobalt ion homeostasis] which results in increased abundance of Cobalt, in Spinal Cord (PMID 24804307)
- Cobalt results in decreased monoatomic ion transport, in Ganglia, Spinal, Neurons, Cells, Cultured (PMID 2416944)
- [Cobalt binds to Schiff Bases] which results in increased negative regulation of cell population proliferation, in 3T3 Cells (PMID 34157415)
- [[Particulate Matter results in increased abundance of Cobalt] which results in increased positive regulation of reactive oxygen species biosynthetic process] which results in increased abundance of Reactive Oxygen Species, in RAW 264.7 Cells (PMID 32007923)
- Cobalt affects RNA methylation, in Cerebral Cortex (PMID 32827984)
- [Cobalt affects RNA methylation] which results in decreased methylation of Adenosine, in Cerebral Cortex (PMID 32827984)
